USP28 (Homo sapiens): relations recorded in PhosphoSitePlus

USP28 has its phosphorylation controlled by ATM [PMID 16901786, 17478428, 17525332, 21712546, 23186163, 31938050 and 1 more]; ATR [PMID 16901786, 17478428, 17525332, 21712546, 23186163, 31938050 and 1 more].